MTF1 (SGD:S000004841)
GO-CAM causal activity model. Organism: Saccharomyces cerevisiae S288C.

Annotated activities:
- MTF1 has mitochondrial transcription factor activity; input RPO41 [physical interaction: PMID 7929382]
- MTF1 has mitochondrial transcription factor activity [direct assay: PMID 20008320]
- MTF1 acts in transcription initiation at mitochondrial promoter [direct assay: PMID 19920143]
- MTF1 acts in positive regulation of DNA-templated transcription, elongation [mutant phenotype: PMID 31980825]
Other statements:
- MTF1 (located in mitochondrial intermembrane space) [direct assay: PMID 12270918]
- MTF1 (located in mitochondrial matrix) [direct assay: PMID 12270918]
- MTF1 (located in mitochondrion) [high throughput direct assay: PMID 16823961]
- MTF1 (part of mitochondrial DNA-directed RNA polymerase complex) [direct assay: PMID 7929382]